Participants:
- a 1-acyl-sn-glycero-3-phosphocholine [1-O-acyl-sn-glycero-3-phosphocholine]: CHEBI:58168; formula C9H19NO7PR, charge 0; SMILES [1*]C(=O)OC[C@@H](O)COP(=O)([O-])OCC[N+](C)(C)C
- a 1-acyl-sn-glycero-2,3-cyclic phosphate [1-acyl-sn-glycero-2,3-cyclic phosphate(1−)]: CHEBI:143947; formula C4H5O6PR, charge -1; SMILES *C(=O)OC[C@@H]1COP(=O)([O-])O1
- choline: CHEBI:15354; formula C5H14NO, charge 1; SMILES C[N+](C)(C)CCO
Reaction SMILES (left to right): [1*]C(=O)OC[C@@H](O)COP(=O)([O-])OCC[N+](C)(C)C>>*C(=O)OC[C@@H]1COP(=O)([O-])O1.C[N+](C)(C)CCO
Status: approved, chemically balanced.

Enzymes curated in Swiss-Prot (218 proteins, 26 organisms):
- Loxosceles arizonica (Arizona brown spider): Dermonecrotic toxin LarSicTox-betaID1 (A0A0D4WTV1; experimental; PMID:25752604); Dermonecrotic toxin LarSicTox-alphaIB2bii (C0JAU4; by similarity); Dermonecrotic toxin LarSicTox-alphaIB2c (C0JAU6; by similarity); Dermonecrotic toxin LarSicTox-alphaIB1aii (C0JAV0; by similarity); Dermonecrotic toxin LarSicTox-alphaIB1aiii (C0JAV1; by similarity); Dermonecrotic toxin LarSicTox-alphaIB1aiv (C0JAV2; by similarity); Dermonecrotic toxin LarSicTox-alphaIB1b (C0JAW0; by similarity); Dermonecrotic toxin LarSicTox-alphaIB1c (C0JAW3; by similarity); Dermonecrotic toxin LarSicTox-alphaII1 (C0JB08; by similarity); Dermonecrotic toxin LarSicTox-alphaIII1 (C0JB09; by similarity); Dermonecrotic toxin LarSicTox-alphaIV1 (C0JB22; by similarity); Dermonecrotic toxin LarSicTox-alphaVII1 (C0JB30; by similarity); Dermonecrotic toxin LarSicTox-alphaIB1ai (Q4ZFU1; by similarity); Dermonecrotic toxin LarSicTox-alphaIB2bi (Q4ZFU2; experimental; PMID:24009677, PMID:25752604); Dermonecrotic toxin LarSicTox-alphaI-1 (Q7Z1N0; by similarity); Dermonecrotic toxin LarSicTox-alphaIB2a (Q7Z1Y7; by similarity)
- Hemiscorpius lepturus (Scorpion): Dermonecrotic toxin Hl-PLD1 (A0A1L4BJ98; by similarity)
- Ixodes scapularis (Black-legged tick) (Deer tick): SPH, Dermonecrotic toxin SPH (Q202J4; by similarity)
- Loxosceles aff. spinulosa (strain GJB-2008) (Recluse spider): Dermonecrotic toxin LafSicTox-betaIE2 (C0JB48; by similarity); Dermonecrotic toxin LafSicTox-betaIE1 (C0JB51; by similarity)
- Loxosceles amazonica (Recluse spider): Dermonecrotic toxin LamSicTox-alphaIC1 (C0JAZ9; by similarity); Dermonecrotic toxin LamSicTox-alphaIV1i (C0JB18; by similarity); Dermonecrotic toxin LamSicTox-alphaIV1ii (C0JB19; by similarity); Dermonecrotic toxin LamSicTox-alphaIV1iii (C0JB20; by similarity)
- Loxosceles apachea (Apache recluse spider): Dermonecrotic toxin LapSicTox-alphaIB2 (C0JAU3; by similarity); Dermonecrotic toxin LapSicTox-alphaIB1ai (C0JAV3; by similarity); Dermonecrotic toxin LapSicTox-alphaIB1aii (C0JAV4; by similarity); Dermonecrotic toxin LapSicTox-alphaIB1aiii (C0JAV5; by similarity); Dermonecrotic toxin LapSicTox-alphaIB1aiv (C0JAV6; by similarity); Dermonecrotic toxin LapSicTox-alphaIB1c (C0JAV7; by similarity); Dermonecrotic toxin LapSicTox-alphaIB1bi (C0JAV8; by similarity); Dermonecrotic toxin LapSicTox-alphaIB1b2 (C0JAV9; by similarity); Dermonecrotic toxin LapSicTox-alphaIB1b3 (C0JAW2; by similarity); Dermonecrotic toxin LapSicTox-alphaII1 (C0JB07; by similarity)
- Loxosceles boneti (North American fiddleback spider): Dermonecrotic toxin LbSicTox-alphaIB1b (P0C2K0; by similarity); Dermonecrotic toxin LbSicTox-betaIA1a (Q5YD76; by similarity); Dermonecrotic toxin LbSicTox-alphaIB1a (Q5YD77; by similarity)
- Loxosceles cf. spinulosa (strain GJB-2008) (Recluse spider): Dermonecrotic toxin LcsSicTox-betaIC1 (C0JB40; by similarity)
- Loxosceles deserta (Desert recluse spider): Dermonecrotic toxin LdSicTox-alphaIB2 (C0JAU5; by similarity); Dermonecrotic toxin LdSicTox-alphaIB1bi (C0JAW4; by similarity); Dermonecrotic toxin LdSicTox-alphaIB1bii (C0JAW5; by similarity); Dermonecrotic toxin LdSicTox-alphaIB1ai (C0JAW6; by similarity); Dermonecrotic toxin LdSicTox-alphaIB1aii (C0JAW7; by similarity); Dermonecrotic toxin LdSicTox-alphaIB1aiii (C0JAW8; by similarity); Dermonecrotic toxin LdSicTox-alphaIB1aiv (C0JAW9; by similarity); Dermonecrotic toxin LdSicTox-alphaIB1av (C0JAX0; by similarity); Dermonecrotic toxin LdSicTox-alphaIB1avi (C0JAX1; by similarity); Dermonecrotic toxin LdSicTox-alphaIB3b (C0JAX2; by similarity); Dermonecrotic toxin LdSicTox-alphaIB3ai (C0JAX3; by similarity); Dermonecrotic toxin LdSicTox-alphaIB3aii (C0JAX4; by similarity); Dermonecrotic toxin LdSicTox-alphaIB3aiii (C0JAX5; by similarity); Dermonecrotic toxin LdSicTox-alphaIB3aiv (C0JAX7; by similarity); Dermonecrotic toxin LdSicTox-alphaIB3av (C0JAX9; by similarity); Dermonecrotic toxin LdSicTox-alphaIB3avi (C0JAY0; by similarity); Dermonecrotic toxin LdSicTox-alpha-1 (P0C2K1; by similarity)
- Loxosceles gaucho (Spider): Dermonecrotic toxin LgSicTox-alphaIC1 (K9USW8; by similarity); Dermonecrotic toxin LgSicTox-alphaI-1 (P0C2K2; by similarity); Dermonecrotic toxin LgSicTox-beta-LOXN1/LOXN7 (P0C2K3; by similarity); Dermonecrotic toxin LgSicTox-beta-LOXN2 (P0C2K4; by similarity); Dermonecrotic toxin LgSicTox-beta-LOXN3 (P0C2K5; by similarity); Dermonecrotic toxin LgSicTox-beta-LOXN4 (P0C2K6; by similarity); Dermonecrotic toxin LgSicTox-LOXN5 (P0C2K7; by similarity); Dermonecrotic toxin LgSicTox-LOXN6 (P0C2K8; by similarity); Dermonecrotic toxin LgSicTox-beta-LOXN8 (P0C2K9; by similarity); Dermonecrotic toxin LgSicTox-alphaI-Loxn-A (P69502; by similarity); Dermonecrotic toxin LgSicTox-alphaIA1 (Q4VDB5; by similarity)
- Loxosceles hirsuta (Recluse spider): Dermonecrotic toxin LhSicTox-alphaIA2ai (C0JAQ5; by similarity); Dermonecrotic toxin LhSicTox-alphaIA2aii (C0JAQ8; by similarity); Dermonecrotic toxin LhSicTox-alphaIA2aiii (C0JAQ9; by similarity); Dermonecrotic toxin LhSicTox-alphaIA2aiv (C0JAR0; by similarity); Dermonecrotic toxin LhSicTox-alphaIA2av (C0JAR2; by similarity); Dermonecrotic toxin LhSicTox-alphaIA2avi (C0JAR3; by similarity); Dermonecrotic toxin LhSicTox-alphaIA2avii (C0JAR7; by similarity); Dermonecrotic toxin LhSicTox-alphaIA2aviii (C0JAR8; by similarity); Dermonecrotic toxin LhSicTox-alphaIA2bi (C0JAR9; by similarity); Dermonecrotic toxin LhSicTox-alphaIA2bii (C0JAS0; by similarity); Dermonecrotic toxin LhSicTox-alphaIA2biii (C0JAS1; by similarity); Dermonecrotic toxin LhSicTox-alphaIA2biv (C0JAS2; by similarity); Dermonecrotic toxin LhSicTox-alphaIA2bv (C0JAS3; by similarity); Dermonecrotic toxin LhSicTox-alphaIA2bvi (C0JAS4; by similarity); Dermonecrotic toxin LhSicTox-alphaIA1i (C0JAT4; by similarity); Dermonecrotic toxin LhSicTox-alphaIA1ii (C0JAT5; by similarity); Dermonecrotic toxin LhSicTox-alphaIA1iii (C0JAT6; by similarity); Dermonecrotic toxin LhSicTox-alphaIA1iv (C0JAT8; by similarity); Dermonecrotic toxin LhSicTox-alphaIV1i (C0JB14; by similarity); Dermonecrotic toxin LhSicTox-alphaIV1ii (C0JB15; by similarity); Dermonecrotic toxin LhSicTox-alphaIV1iii (C0JB16; by similarity); Dermonecrotic toxin LhSicTox-alphaIV2 (C0JB17; by similarity); Dermonecrotic toxin LhSicTox-alphaVI1i (C0JB31; by similarity); Dermonecrotic toxin LhSicTox-alphaVI1ii (C0JB32; by similarity)
- Loxosceles intermedia (Brown spider): Dermonecrotic toxin LiSicTox-alphaV1 (A4USB4; by similarity); Dermonecrotic toxin LiSicTox-alphaIA2bi (B2KKV6; by similarity); Dermonecrotic toxin LiSicTox-alphaIA2bii (B2KKV7; by similarity); Dermonecrotic toxin LiSicTox-alphaIA2aiii (B2KKV8; by similarity); Dermonecrotic toxin LiSicTox-alphaII2 (B2KKW0; by similarity); Dermonecrotic toxin LiSicTox-alphaI-1 (P0C2L0; by similarity); Dermonecrotic toxin LiSicTox-alphaIA1a (P0CE80; curator inference; PMID:21590705, PMID:27233517); Dermonecrotic toxin LiSicTox-alphaIA1bi (P0CE81; by similarity); Dermonecrotic toxin LiSicTox-alphaIA1bii (P0CE82; by similarity); Dermonecrotic toxin LiSicTox-alphaIA2ai (P0CE83; by similarity); Dermonecrotic toxin LiSicTox-alphaIA2aii (P0CE84; by similarity); Dermonecrotic toxin LiSicTox-alphaIVA1 (P0DM60; by similarity); Dermonecrotic toxin LiSicTox-betaID1 (Q1W694; by similarity); Dermonecrotic toxin LiSicTox-alphaII1 (Q1W695; by similarity); Dermonecrotic toxin LiSicTox-betaIA1ii (Q27Q54; by similarity); Dermonecrotic toxin LiSicTox-betaIA1i (Q2XQ09; by similarity)
- Loxosceles laeta (South American recluse spider) (Scytodes laeta): Dermonecrotic toxin LlSicTox-alphaIII3ii (C0JB12; by similarity); Dermonecrotic toxin LlSicTox-alphaIII3iii (C0JB13; by similarity); Dermonecrotic toxin LlSicTox-alphaIV1i (C0JB23; by similarity); Dermonecrotic toxin LlSicTox-alphaIV1ii (C0JB24; by similarity); Dermonecrotic toxin LlSicTox-alphaIV2i (C0JB25; by similarity); Dermonecrotic toxin LlSicTox-alphaIV2ii (C0JB26; by similarity); Dermonecrotic toxin LlSicTox-alphaIV2iii (C0JB27; by similarity); Dermonecrotic toxin LlSicTox-alphaIV2iv (C0JB28; by similarity); Dermonecrotic toxin LlSicTox-alphaIV3 (C0JB29; by similarity); Dermonecrotic toxin (E5D3Z8; by similarity); Dermonecrotic toxin (E5D3Z9; by similarity); Dermonecrotic toxin LlSicTox-alphaIII-1 (P0C2L1; by similarity); Dermonecrotic toxin LlSicTox-alphaIII2 (Q1KY79; by similarity); Dermonecrotic toxin LlSicTox-alphaIII1ii (Q1KY80; by similarity); Dermonecrotic toxin LlSicTox-betaIA1 (Q8I912; by similarity); Dermonecrotic toxin LlSicTox-alphaIII3i (Q8I913; by similarity); Dermonecrotic toxin LlSicTox-alphaIII1i (Q8I914; curator inference; PMID:14732720)
- Loxosceles reclusa (Brown recluse spider): Dermonecrotic toxin LrSicTox-alphaIA1i (P0CE78; by similarity); Dermonecrotic toxin LrSicTox-alphaIA1ii (P0CE79; curator inference; PMID:15926888); Dermonecrotic toxin LrSicTox-alphaIB1 (Q5YD75; by similarity); Dermonecrotic toxin LrSicTox-alphaI-1 (Q7M485; by similarity)
- Loxosceles rufescens (Mediterranean recluse spider) (Scytodes rufescens): Dermonecrotic toxin LruSicTox-alphaIC1b (C0JB00; by similarity); Dermonecrotic toxin LruSicTox-alphaIC1c (C0JB01; by similarity); Dermonecrotic toxin LruSicTox-alphaIC1d (C0JB02; by similarity); Dermonecrotic toxin LruSicTox-alphaIC1a (C0JB03; by similarity); Dermonecrotic toxin LruSicTox-alphaIC2 (C0JB04; by similarity); Dermonecrotic toxin LruSicTox-alphaIV1 (C0JB21; by similarity)
- Loxosceles sabina (Tucson recluse spider): Dermonecrotic toxin LsaSicTox-alphaIB2i (C0JAU7; by similarity); Dermonecrotic toxin LsaSicTox-alphaIB2ii (C0JAU8; by similarity); Dermonecrotic toxin LsaSicTox-alphaIB2iii (C0JAU9; by similarity); Dermonecrotic toxin LsaSicTox-alphaIB1ai (C0JAY1; by similarity); Dermonecrotic toxin LsaSicTox-alphaIB1bi (C0JAY2; by similarity); Dermonecrotic toxin LsaSicTox-alphaIB1bii (C0JAY3; by similarity); Dermonecrotic toxin LsaSicTox-alphaIB1aii (C0JAY4; by similarity); Dermonecrotic toxin LsaSicTox-alphaIB1aiii (C0JAY5; by similarity); Dermonecrotic toxin LsaSicTox-alphaIB1aiv (C0JAY8; by similarity); Dermonecrotic toxin LsaSicTox-alphaIB1av (C0JAY9; by similarity); Dermonecrotic toxin LsaSicTox-alphaIB1avi (C0JAZ0; by similarity)
- Loxosceles similis (Brazilian brown spider) (Loxosceles surata): Dermonecrotic toxin LsSicTox-alphaIA1 (Q56JA9; by similarity)
- Loxosceles sp. (strain 4 GJB-2008) (Recluse spider): Dermonecrotic toxin Ls4SicTox-alphaIII1i (C0JB10; by similarity); Dermonecrotic toxin Ls4SicTox-alphaIII1ii (C0JB11; by similarity)
- Loxosceles spadicea (Recluse spider): Dermonecrotic toxin LspaSicTox-alphaIA2i (C0JAS6; by similarity); Dermonecrotic toxin LspaSicTox-alphaIA2ii (C0JAS7; by similarity); Dermonecrotic toxin LspaSicTox-alphaIA2iii (C0JAS8; by similarity); Dermonecrotic toxin LspaSicTox-alphaIA2iv (C0JAT3; by similarity); Dermonecrotic toxin LspaSicTox-alphaIA1i (C0JAT9; by similarity); Dermonecrotic toxin LspaSicTox-alphaIA1ii (C0JAU1; by similarity); Dermonecrotic toxin LspaSicTox-alphaIA1iii (C0JAU2; by similarity); Dermonecrotic toxin LspaSicTox-alphaII1 (C0JB05; by similarity)
- Loxosceles spinulosa (Recluse spider): Dermonecrotic toxin LspiSicTox-betaIE2i (C0JB41; by similarity); Dermonecrotic toxin LspiSicTox-betaIE2ii (C0JB42; by similarity); Dermonecrotic toxin LspiSicTox-betaIE2iii (C0JB43; by similarity); Dermonecrotic toxin LspiSicTox-betaIE3i (C0JB44; by similarity); Dermonecrotic toxin LspiSicTox-betaIE3ii (C0JB45; by similarity); Dermonecrotic toxin LspiSicTox-betaIE4i (C0JB46; by similarity); Dermonecrotic toxin LspiSicTox-betaIE4ii (C0JB47; by similarity); Dermonecrotic toxin LspiSicTox-betaIE1i (C0JB49; by similarity); Dermonecrotic toxin LspiSicTox-betaIE1ii (C0JB50; by similarity); Dermonecrotic toxin LspiSicTox-betaIII1 G (C0JB92; by similarity); Dermonecrotic toxin LspiSicTox-betaIII2 (C0JB93; by similarity); Dermonecrotic toxin LspiSicTox-betaIII1 B (C0JB94; by similarity)
- Loxosceles variegata (Recluse spider): Dermonecrotic toxin LvSicTox-alphaIC1ai (C0JAZ1; by similarity); Dermonecrotic toxin LvSicTox-alphaIC1aii (C0JAZ2; by similarity); Dermonecrotic toxin LvSicTox-alphaIC1aiii (C0JAZ3; by similarity); Dermonecrotic toxin LvSicTox-alphaIC1bi (C0JAZ4; by similarity); Dermonecrotic toxin LvSicTox-alphaIC1bii (C0JAZ5; by similarity); Dermonecrotic toxin LvSicTox-alphaIC1biii (C0JAZ6; by similarity); Dermonecrotic toxin LvSicTox-alphaIC1biv (C0JAZ7; by similarity); Dermonecrotic toxin LvSicTox-alphaIC1bv (C0JAZ8; by similarity); Dermonecrotic toxin LvSicTox-alphaII1 (C0JB06; by similarity)
- Sicarius albospinosus (Six-eyed crab spider) (Hexophthalma albospinosa): Dermonecrotic toxin SaSicTox-betaIIB1 (C0JB91; by similarity)
- Sicarius cf. damarensis (strain GJB-2008) (Six-eyed sand spider): Dermonecrotic toxin SdSicTox-betaIF1 (C0JB55; by similarity); Dermonecrotic toxin SdSicTox-betaIIB1bi (C0JB71; by similarity); Dermonecrotic toxin SdSicTox-betaIIB1bii (C0JB72; by similarity); Dermonecrotic toxin SdSicTox-betaIIB1biii (C0JB73; by similarity); Dermonecrotic toxin SdSicTox-betaIIB1biv (C0JB74; by similarity); Dermonecrotic toxin SdSicTox-betaIIB1bv (C0JB75; by similarity); Dermonecrotic toxin SdSicTox-betaIIB1ai (C0JB76; by similarity); Dermonecrotic toxin SdSicTox-betaIIB1aii (C0JB77; by similarity); Dermonecrotic toxin SdSicTox-betaIIB1aiii (C0JB78; by similarity); Dermonecrotic toxin SdSicTox-betaIIB1ai (C0JB79; by similarity); Dermonecrotic toxin SdSicTox-betaIIB1bvi (C0JB80; by similarity); Dermonecrotic toxin SdSicTox-betaIIB1bvii (C0JB81; by similarity); Dermonecrotic toxin SdSicTox-betaIIB1bviii (C0JB82; by similarity); Dermonecrotic toxin SdSicTox-betaIIB1bix (C0JB83; by similarity); Dermonecrotic toxin SdSicTox-betaIIB1bx (C0JB84; by similarity); Dermonecrotic toxin SdSicTox-betaIIB1bxi (C0JB85; by similarity); Dermonecrotic toxin SdSicTox-betaIIB1bxii (C0JB86; by similarity); Dermonecrotic toxin SdSicTox-betaIIB1bxiii (C0JB87; by similarity); Dermonecrotic toxin SdSicTox-betaIIB1bxiv (C0JB88; by similarity); Dermonecrotic toxin SdSicTox-betaIIB2i (C0JB89; by similarity); Dermonecrotic toxin SdSicTox-betaIIB2ii (C0JB90; by similarity)
- Sicarius patagonicus (Six-eyed sand spider): Dermonecrotic toxin SpaSicTox-betaIF1 (C0JB52; by similarity); Dermonecrotic toxin SpaSicTox-betaIIA1 (C0JB68; by similarity); Dermonecrotic toxin SpaSicTox-betaIIA2 (C0JB69; by similarity); Dermonecrotic toxin SpaSicTox-betaIIA3 (C0JB70; by similarity)
- Sicarius peruensis (Six-eyed sand spider) (Thomisoides peruensis): Dermonecrotic toxin SpeSicTox-betaIB3 (C0JB33; by similarity); Dermonecrotic toxin SpeSicTox-betaIB4 (C0JB34; by similarity); Dermonecrotic toxin SpeSicTox-betaIB1a (C0JB35; by similarity); Dermonecrotic toxin SpeSicTox-betaIB1b (C0JB36; by similarity); Dermonecrotic toxin SpeSicTox-betaIB2a (C0JB37; by similarity); Dermonecrotic toxin SpeSicTox-betaIB2b (C0JB38; by similarity); Dermonecrotic toxin SpeSicTox-betaIF1 (C0JB53; by similarity); Dermonecrotic toxin SpeSicTox-betaIIA3i (C0JB56; by similarity); Dermonecrotic toxin SpeSicTox-betaIIA3ii (C0JB57; by similarity); Dermonecrotic toxin SpeSicTox-betaIIA2ii (C0JB58; by similarity); Dermonecrotic toxin SpeSicTox-betaIIA2i (C0JB60; by similarity); Dermonecrotic toxin SpeSicTox-betaIIA2iii (C0JB61; by similarity); Dermonecrotic toxin SpeSicTox-betaIIA2iv (C0JB62; by similarity); Dermonecrotic toxin SpeSicTox-betaIIA2v (C0JB65; by similarity); Dermonecrotic toxin SpeSicTox-betaIIA1 (C0JB67; by similarity)
- Sicarius terrosus (Cave spider): Dermonecrotic toxin StSicTox-betaIF1 (C0JB54; by similarity)

These participants make up RHEA:60700: a 1-acyl-sn-glycero-3-phosphocholine = a 1-acyl-sn-glycero-2,3-cyclic phosphate + choline
Comment: Parent reaction
General form of 3 reaction(s):
- 1-tetradecanoyl-sn-glycero-3-phosphocholine = 1-tetradecanoyl-sn-glycero-2,3-cyclic phosphate + choline (RHEA:60604)
- 1-octanoyl-sn-glycero-3-phosphocholine = 1-octanoyl-sn-glycero-2,3-cyclic phosphate + choline (RHEA:60612)
- 1-hexadecanoyl-sn-glycero-3-phosphocholine = 1-hexadecanoyl-sn-glycero-2,3-cyclic phosphate + choline (RHEA:60656)
